Text mining of the figure suggests these Homo sapiens genes: CD4, CD1C, B2M, CD1A, CGAS, IRF3

Caption: Antigen presentation, T‐cell responses and activation of the cytosolic surveillance pathway (CSP) in the case of Mycobacterial infection of APCs. (1) Mycobacterial antigens can access both cytosolic and vacuolar antigen‐processing pathways and are presented by the class‐II MHC pathway inducing a potent CD4 response. (2) Presentation in the context of MHC‐I (whereby CD8+ T cell is activated) and CD1 (lipidic antigen) is also reported. (3) Novel phospholigands like bromohydrin pyrophosphate (BrHPP), Mycobacterial antigens (Isopentenyl Pyrophosphate, IPP and non‐prenyl phosphoantigen 3‐formyl‐1‐butyl‐pyrophosphate) are potent elicitors of Vγ9vδ2+ T cells. (4) Mycobacterium activates cytosolic sensor c‐GAS, the STING/TBK1/IRF3 pathway through c‐GAMP and induces Type I IFN‐mediated innate immune responses. (5) Cyclic dinucleotides binding on STING induces its migration from the endoplasmic reticulum (ER) to form perinuclear punctate structures. This intracellular trafficking is mediated by iRhom2. (6) TBK‐1 phosphorylates CTD‐of STING and that results in IRF‐3 recruitment and phosphorylation. (7) The IRF‐3 homodimers translocate to the nucleus to activate the gene transcription of type‐I IFNs. (8) TRIM30α, which is a negative‐feedback regulator of STING via K48‐linked polyubiquitination, marks it for proteasomal degradation. (9) Additionally, Mycobacterium actively employs SecA2 and ESX‐1 secretion systems for releasing RNA into host cells and elicits IFN‐β production through STING and IRF3 activation. Mycobacterial RNA activates the RIG‐1‐MAVS‐TBK1‐IRF‐7 pathway (not shown).
Paper: March of Mycobacterium: miRNAs intercept host cell CD40 signalling. Prashant Chauhan, et al. Clin Transl Immunology. 2020;9(10):e1179. PMC7541823, F7
Pathway figure: Antigen presentation, T‐cell responses and activation of the cytosolic surveillance pathway (CSP) in the case of Mycobacterial infection of APCs
